Pemetrexed
organism not stated, Comparative Toxicogenomics Database, MeSH D000068437

Pemetrexed results in decreased activity of protein:
- DHFR, GART, TYMS (PMID 17465208)

Interactions in context:
- MAP2K6 protein mutant form inhibits the reaction [Pemetrexed inhibits the reaction [Resveratrol results in increased expression of ERCC1 protein]] (PMID 23912706)
- MAP2K6 protein mutant form results in decreased susceptibility to [Pemetrexed co-treated with Resveratrol] (PMID 23912706)

Effects on cell and tissue processes:
- MAP2K6 protein mutant form inhibits the reaction [[Pemetrexed co-treated with Resveratrol] affects negative regulation of DNA repair], in Lung, Cell Line, Tumor (PMID 23912706)
- MAP2K6 protein mutant form inhibits the reaction [Pemetrexed promotes the reaction [Resveratrol affects positive regulation of cell death]], in Lung, Cell Line, Tumor (PMID 23912706)
- MAP2K6 protein mutant form inhibits the reaction [Pemetrexed inhibits the reaction [Resveratrol affects positive regulation of p38MAPK cascade]], in Lung, Cell Line, Tumor (PMID 23912706)
